Caption: Proposed model for initiation of the cAMP pathway by coronin A. In response to nutrient deprivation, cells secrete factors that bind to cell surface receptors and subsequently activate the Gα2βγ-dependent pathway upon cAMP binding (cAMP relay). The data presented in this article suggest a role for coronin A immediately downstream of the receptor(s) activated by secreted factors and upstream of the activation of the cAMP relay. Coronin A could also mediate the expression of the developmental genes via a cAMP-independent pathway, which would then be necessary for the amplification of the cAMP relay and thus aggregation.
Paper: Initiation of multicellular differentiation in Dictyostelium discoideum is regulated by coronin A. Adrien F. Vinet, et al. Mol Biol Cell. 2014 Mar 1;25(5):688-701. PMC3937094, F9
Pathway figure: Proposed model for initiation of the cAMP pathway by coronin A
